Reaction: 2 thiosulfate [side 1] + MK-8 [side 2] = Menaquinol 8 [side 2] + tetrathionate [side 1]
Mass and charge balanced. Transport between compartments.
Compounds:
- thiosulfate (MNXM1094289; chebi:33542), HO3S2, charge -1, SMILES [H]SS(=O)(=O)[O-]
- MK-8 (MNXM1370053; chebi:205208), C51H72O2, charge 0, SMILES CC(C)=CCCC(C)=CCCC(C)=CCCC(C)=CCCC(C)=CCCC(C)=CCCC(C)=CCCC(C)=CCC1=C(C)C(=O)C2=C(C=CC=C2)C1=O
- Menaquinol 8 (MNXM1368769; biggM:mql8), C51H74O2, charge 0, SMILES CC(C)=CCCC(C)=CCCC(C)=CCCC(C)=CCCC(C)=CCCC(C)=CCCC(C)=CCCC(C)=CCC1=C(O)C2=C(C=CC=C2)C(O)=C1C
- tetrathionate (MNXM1781; chebi:15226), O6S4, charge -2, SMILES O=S(=O)([O-])SSS(=O)(=O)[O-]

The same reaction in each source database:
- BiGG: Menaquinone 8 [cytosol] + 2 H+ [periplasm] + 2 Thiosulfate [periplasm] = Menaquinol 8 [cytosol] + Tetrathionate [periplasm]

Names: Tetrathionate Dehydrogenase menaquinone 8 periplasm

Source identifiers: BiGG TETDHpp1
MetaNetX MNXR195591
